Reaction: hydrogencarbonate = CO2
Not balanced or not checked.
Compounds:
- hydrogencarbonate (MNXM1094693; chebi:17544), CHO3, charge -1, SMILES [H]OC(=O)[O-]
- CO2 (MNXM13; chebi:16526), CO2, charge 0, SMILES O=C=O

The same reaction in each source database:
- ModelSEED: H2CO3 = CO2

Names: CARBODEHYDRAT-RXN; reac_221

Source identifiers: ModelSEED rxn30625
MetaNetX MNXR179308
